MNXR194994: chalcone synthase

Reaction: 3 malonyl-CoA + N-methylanthraniloyl-CoA = N-Methylanthraniloyltriacetic acid lactone + 3 CO2 + 4 CoA + H2O
Not balanced or not checked.
EC numbers: 2.3.1.74 (chalcone synthase)

The same reaction in each source database:
- SABIO-RK 15570: 3 Malonyl-CoA + N-Methylanthraniloyl-CoA = H2O + 4 Coenzyme A + 3 CO2 + N-Methylanthraniloyltriacetic acid lactone
